Kinetic measurements of one enzymatic reaction
Micrococcus luteus: type I site-specific deoxyribonuclease (EC 3.1.21.3). Source: Kinetic Studies of DNA Cleavage Reactions Catalyzed by an ATP-Dependent Deoxyribonuclease on a 27-MHz Quartz-Crystal Microbalance (PMID 15709738).
  - forward direction; pH 7.9, 30 °C; Km(CTP) 0.00022 ± 1.5e-05 M, kcat 1800 ± 100 s^-1

Reaction: CTP + DNA + H2O <-> Phosphate + CDP + DNA + DNA (SABIO-RK)